papla-GEM: Folate biosynthesis
Organism: Papiliotrema laurentii
12 reactions and 7 genes.

- chorismate + L-glutamine → 4-amino-4-deoxychorismate + L-glutamate in the cytoplasm. 4-amino-4-deoxychorismate synthase (EC 2.6.1.85), encoded by PAPLA_01449.
- 7,8-dihydropteroate + ATP + L-glutamate → ADP + dihydrofolic acid + H+ + phosphate in the cytoplasm. dihydrofolate synthase (EC 6.3.2.12), encoded by PAPLA_01919.
- dihydrofolic acid + H+ + NADPH → NADP(+) + THF in the cytoplasm. dihydrofolate reductase (EC 1.5.1.3), no gene assigned.
- ATP + L-glutamate + THF ⇌ 5,6,7,8-tetrahydrofolyl-L-glutamic acid + ADP + H+ + phosphate in the cytoplasm. tetrahydrofolate:L-glutamate gamma-ligase (ADP-forming) (EC 6.3.2.17), encoded by PAPLA_01919 or PAPLA_04187.
- GTP + H2O → 7,8-dihydroneopterin 3'-triphosphate + formate + H+ in the cytoplasm. GTP cyclohydrolase I (EC 3.5.4.16), encoded by PAPLA_03876.
- 7,8-dihydroneopterin 3'-triphosphate + 3 H2O → 7,8-dihydroneopterin + 2 H+ + 3 phosphate in the cytoplasm. alkaline phosphatase (dihydroneopterin) (EC 3.1.3.1, 3.1.3.54, 3.1.7.6), encoded by PAPLA_05542.
- GTP + 3 H2O → 2,5-diamino-4-hydroxy-6-(5-phosphoribosylamino)pyrimidine + diphosphate + formate + 2 H+ in the cytoplasm. GTP cyclohydrolase II (EC 3.5.4.25), encoded by PAPLA_00497.
- dihydrofolic acid + H+ + NADPH → NADP(+) + THF in the mitochondrion. dihydrofolate reductase (EC 1.5.1.3), no gene assigned.
- 7,8-dihydroneopterin → 2-amino-6-(hydroxymethyl)-7,8-dihydropteridin-4-ol + glycolaldehyde in the mitochondrion. dihydroneopterin aldolase (EC 2.5.1.15, 2.7.6.3, 4.1.2.25), encoded by PAPLA_05610.
- 2-amino-6-(hydroxymethyl)-7,8-dihydropteridin-4-ol + ATP → (2-amino-4-hydroxy-7,8-dihydropteridin-6-yl)methyl trihydrogen diphosphate + AMP + H+ in the mitochondrion. 2-amino-4-hydroxy-6-hydroxymethyldihydropteridine diphosphokinase (EC 2.5.1.15, 2.7.6.3, 4.1.2.25), encoded by PAPLA_05610.
- (2-amino-4-hydroxy-7,8-dihydropteridin-6-yl)methyl trihydrogen diphosphate + 4-aminobenzoate → 7,8-dihydropteroate + diphosphate in the mitochondrion. dihydropteroate synthase (EC 2.5.1.15, 2.7.6.3, 4.1.2.25), encoded by PAPLA_05610.
- 2-amino-6-(hydroxymethyl)-7,8-dihydropteridin-4-ol + 4-aminobenzoate → 7,8-dihydropteroate + H2O in the mitochondrion. dihydropteroate synthase (EC 2.5.1.15, 2.7.6.3, 4.1.2.25), encoded by PAPLA_05610.